Olfr412 (MGI:MGI:3030246)
GO-CAM causal activity model. Organism: Mus musculus.

Annotated activities:
- Or1d2 acts causally upstream of or within G protein-coupled receptor signaling pathway [sequence alignment: PMID 14611657]
- Or1d2 acts causally upstream of or within sensory perception of smell [sequence alignment: PMID 14611657]
- Or1d2 has olfactory receptor activity [sequence alignment: PMID 14611657]
Other statements:
- Or1d2 (located in membrane) [sequence alignment: PMID 14611657]